Alx3: innate immunity interactions
Curated in InnateDB. Organism: Mus musculus.

Ins1 interacts with Alx3 (physical association; Ins1 dna). chromatin immunoprecipitation assay, epithelial cell of pancreas, pancreatic cancer cell line, PMID 16825292
Ins2 interacts with Alx3 (physical association; Ins2 dna). chromatin immunoprecipitation assay, epithelial cell of pancreas, pancreatic cancer cell line, PMID 16825292